Drosophila as a model for epithelial tube formation
Drosophila as a model for epithelial tube formation. Rika Maruyama, et al. Dev Dyn. ;241(1):119-135. PMC3922621, F2

(Top pathway) Scr, Exd and Hth work together to specify the SG fate in parasegment 2 (PS2) by activating expression of several early-expressed genes, including the transcription factors Hkb, Sage, Fkh and CrebA. SG formation is limited to a subset of cells within PS2 by dorsal Dpp signaling. The ventral ectodermal cells of PS2 are specified as salivary duct through ventral EGF-signaling. Although global expression of Scr can drive formation of ectopic SGs in more anterior parasegments (PS0, PS1), it fails to induce SG fates in more posterior segments because of the activities of the trunk gene Tsh (PS3-13) and Hox gene Abd-B (PS14). (Bottom pathway) Whereas Hkb is only transiently expressed in the SG, Sage, Fkh and CrebA continue to be expressed in the SGs where they function to maintain and implement the earlier decision to form SGs. Fkh has many roles in the SG, including maintaining its own expression and that of Sage and CrebA. Fkh also controls invagination and is required for polytenization. Fkh keeps SG cells alive and works with Sage to control expression of genes required to maintain an open patent SG lumen. CrebA functions to increase secretory capacity by upregulating expression of the protein components of secretory machinery.

Possible Drosophila melanogaster genes, matched automatically to the figure's text: hth, exd, Scr, tsh, Abd-B, hkb, sage, fkh, CrebA
